Caption: Succinate accumulates in immune cells and stabilizes HIF-1a and its receptor signaling through succinyl-CoA substrate succinylation in mitochondria, leading to the increase of IL-6, IL-1β, and NF-κB. Succinylation at K7/K33 can drive nuclear translocation of p23 to express the COX-2 gene and promote COX-2 expression. In addition, increased NF-κB could also induce additional COX-2 gene expression. Thus, this figure demonstrates that nuclear translocation of p23 driven by succinylation leads to high COX-2 expression and promotes inflammation independent of the traditional inflammatory pathway. HIF-1α, Hypoxia-Inducible Factor 1-alpha IL-6, Interleukin-6 IL-1β, Interleukin-1 beta NF-κB, Nuclear Factor kappa-light-chain-enhancer of activated B cells COX-2, Cyclooxygenase-2. This figure was created by Biorender.Com
Paper: Succinylation – encoded metabolic codes: cracking the molecular logic of cellular adaptation. Yipeng Cong, et al. Int J Surg. 2025 Dec;111(12). PMC12695215, F3
Pathway figure: Succinate accumulates in immune cells and stabilizes HIF-1a and its receptor signaling through succinyl-CoA substrate succinylation in mitochondria, leading to the increase of IL-6, IL-1B, and NFKB
